Reaction: H(+) + ADP + lipid IVA (P. putida) = ATP + lipid A disaccharide (P. putida)
Mass and charge balanced.
Compounds:
- H(+) (MNXM1; mnx:PROTON), H, charge 1, SMILES [H+]
- ADP (MNXM40333; chebi:456216), C10H12N5O10P2, charge -3, SMILES NC1=NC=NC2=C1N=CN2[C@@H]1O[C@H](COP(=O)([O-])OP(=O)([O-])[O-])[C@@H](O)[C@H]1O
- lipid IVA (P. putida) (MNXM819499; metacycM:CPD-22402), C56H102N2O23P2, charge -4, SMILES CCCCCCCCC[C@@H](O)CC(=O)N[C@H]1[C@H](OC[C@H]2O[C@H](OP(=O)([O-])[O-])[C@H](NC(=O)C[C@H](O)CCCCCCCCC)[C@@H](OC(=O)C[C@H](O)CCCCCCC)[C@@H]2O)O[C@H](CO)[C@@H](OP(=O)([O-])[O-])[C@@H]1OC(=O)C[C@H](O)CCCCCCC
- ATP (MNXM3; chebi:30616), C10H12N5O13P3, charge -4, SMILES NC1=NC=NC2=C1N=CN2[C@@H]1O[C@H](COP(=O)([O-])OP(=O)([O-])OP(=O)([O-])[O-])[C@@H](O)[C@H]1O
- lipid A disaccharide (P. putida) (MNXM819500; metacycM:CPD-22403), C56H103N2O20P, charge -2, SMILES CCCCCCCCC[C@@H](O)CC(=O)N[C@H]1[C@H](OC[C@H]2O[C@H](OP(=O)([O-])[O-])[C@H](NC(=O)C[C@H](O)CCCCCCCCC)[C@@H](OC(=O)C[C@H](O)CCCCCCC)[C@@H]2O)O[C@H](CO)[C@@H](O)[C@@H]1OC(=O)C[C@H](O)CCCCCCC

The same reaction in each source database:
- MetaCyc: lipid A disaccharide (P. putida) + ATP => lipid IVA (P. putida) + ADP + H+

Names: tetraacyldisaccharide 4'-kinase
EC numbers: 2.7.1.130 (tetraacyldisaccharide 4'-kinase)
Source identifiers: MetaCyc RXN-20784
MetaNetX MNXR165082
